Type: small molecule
Organism: Homo sapiens

Curated causal relations that act on it:
Nucleolar ribonuclease P complex (complex: RPP25, RPP40, POP7, RPP14, POP4, RPP38, RPP30, RPP21, POP1, POP5) up-regulates the quantity of [this small molecule] by chemical modification.
  Evidence (PMID 30454648; Homo sapiens): Ribonuclease (RNase) P is a ubiquitous ribozyme that cleaves the 5' leader from precursor tRNAs. Here, we report cryo-electron microscopy structures of the human nuclear RNase P alone and in complex with tRNAVal. Human RNase P is a large ribonucleoprotein complex that contains 10 protein components and one catalytic RNA.

RNA Polymerase III (complex: POLR3A, POLR1C, POLR3G, CRCP, POLR3D, POLR1D, POLR2E, POLR2H, POLR2K, POLR2F, POLR2L, POLR3C, POLR3F, POLR3E, POLR3B, POLR3K, POLR3H) up-regulates the quantity of [this small molecule] by chemical modification.
  Evidence (PMID 27911719; Homo sapiens): RNAPIII is specialized for transcription of short, abundant nonprotein-coding RNA transcripts. In addition to all tRNAs, RNAPIII transcribes the 5S rRNA and other essential RNAs, including the U6 small nuclear RNA (snRNA), the snR52 small nucleolar RNA and the RNA components of the signal recognition particle (SRP1) and RNase P (RPR1)

Multiaminoacyl-tRNA synthetase (complex: EEF1E1, EPRS1, DARS1, IARS1, QARS1, RARS1, MARS1, AIMP1, AIMP2, KARS1, LARS1) down-regulates the quantity of [this small molecule] by chemical modification.
  Evidence (PMID 28271488; Homo sapiens): Aminoacyl-tRNA synthetases (AARSs) are essential enzymes that specifically aminoacylate one tRNA molecule by the cognate amino acid. In mammals, nine synthetases, those specific for amino acids Arg, Asp, Gln, Glu, Ile, Leu, Lys, Met and Pro, associate into a multi-aminoacyl-tRNA synthetase complex, an association which is believed to play a key role in the cellular organization of translation, but also in the regulation of the translational and nontranslational functions of these enzymes.

Regulated entity: tRNA(Arg)
Identifier: CHEBI:29171